Reaction: CO2 + NADP(+) + violacein + 2 H2O = 2 H(+) + 2 O2 + NADPH + protoviolaceinate
Mass and charge balanced.

The same reaction in each source database:
- Rhea: protoviolaceinate + NADPH + 2 O2 + 2 H(+) = violacein + CO2 + NADP(+) + 2 H2O

Names: violacein synthase
EC numbers: 1.14.13.224 (violacein synthase)
Source identifiers: Rhea 49728
MetaNetX MNXR169388
